Schematic illustrating the potential contributions of ADAM9 (a disintegrin and metalloproteinase domain-9) to various chronic obstructive pulmonary disease phenotypes
A Disintegrin and Metalloproteinase Domain-9: A Novel Proteinase Culprit with Multifarious Contributions to Chronic Obstructive Pulmonary Disease. Xiaoyun Wang, et al. Am J Respir Crit Care Med. 2018 Dec 15;198(12):1500-1518. PMC6298633, Figure 13

Schematic illustrating the potential contributions of ADAM9 (a disintegrin and metalloproteinase domain-9) to various chronic obstructive pulmonary disease phenotypes. 1) Inhaling cigarette smoke increases the expression of ADAM9 in lung macrophages and bronchial and alveolar epithelial cells, either directly or indirectly by generating proinflammatory mediators in the lungs that induce ADAM9 expression by these cells; 2) ADAM9 may directly degrade lung elastin to promote emphysema development; 3) increases in lung macrophage counts increases lung elastin degradation further (by increasing the lung burden of macrophage-derived MMPs) to contribute to emphysema development. Increases in lung macrophage counts may also contribute to lung inflammation and injury by increasing the lung burden of macrophage-derived oxidants (that injure alveolar septal cells) and macrophage-derived proinflammatory mediators that amplify macrophage recruitment and activation (CCL-3) and survival (GM-CSF and M-CSF); 4) ADAM9 expressed by alveolar epithelial cells sheds EGFR and VEGFR2 from lung epithelial cells to promote alveolar septal cell death and emphysema development by reducing activation of the PI3K/Akt prosurvival pathway in alveolar septal cells; 5) Adam9 also promotes small-airway fibrosis, in part, by increasing α-smooth muscle actin–positive fibroblasts in the small airways, or possibly by increasing airway inflammation; 6) Adam9 increases airway mucus cell metaplasia via mechanisms that remain to be elucidated. The scissors indicate processes in which the ADAM9 metalloproteinase domain is likely to be involved. EGFR = epidermal growth factor receptor; GM-CSF = granulocyte–macrophage colony–stimulating factor; M-CSF = macrophage colony–stimulating factor; MMPs = matrix metalloproteinases; PI3K = phosphoinositide 3-kinase; ROS = reactive oxygen species; VEGFR2 = vascular endothelial growth factor receptor-2.

Text mining of the figure suggests these Homo sapiens genes: ADAM9, EGFR, CCL3, MMP8
